Left side:
- (2E)-decenoyl-[ACP]: GENERIC:9639; reactive part O-(S-2E-decenoylpantetheine-4'-phosphoryl)-L-serine residue (CHEBI:78467)
- NADH [NADH(2−)]: CHEBI:57945; formula C21H27N7O14P2, charge -2; SMILES NC(=O)C1=CN([C@@H]2O[C@H](COP(=O)([O-])OP(=O)([O-])OC[C@H]3O[C@@H](n4cnc5c(N)ncnc54)[C@H](O)[C@@H]3O)[C@@H](O)[C@H]2O)C=CC1
- H(+) [hydron]: CHEBI:15378; formula H, charge 1; SMILES [H+]
Right side:
- decanoyl-[ACP]: GENERIC:9640; reactive part O-(S-decanoylpantetheine-4'-phosphoryl)-L-serine residue (CHEBI:78468)
- NAD(+) [NAD(1−)]: CHEBI:57540; formula C21H26N7O14P2, charge -1; SMILES NC(=O)c1ccc[n+]([C@@H]2O[C@H](COP(=O)([O-])OP(=O)([O-])OC[C@H]3O[C@@H](n4cnc5c(N)ncnc54)[C@H](O)[C@@H]3O)[C@@H](O)[C@H]2O)c1
Reaction SMILES (left to right): *N[C@@H](COP(=O)([O-])OCC(C)(C)[C@@H](O)C(=O)NCCC(=O)NCCSC(=O)/C=C/CCCCCCC)C(*)=O.NC(=O)C1=CN([C@@H]2O[C@H](COP(=O)([O-])OP(=O)([O-])OC[C@H]3O[C@@H](N4C=NC5=C4N=CN=C5N)[C@H](O)[C@@H]3O)[C@@H](O)[C@H]2O)C=CC1.[H+]>>*N[C@@H](COP(=O)([O-])OCC(C)(C)[C@@H](O)C(=O)NCCC(=O)NCCSC(=O)CCCCCCCCC)C(*)=O.NC(=O)C1=CC=C[N+]([C@@H]2O[C@H](COP(=O)([O-])OP(=O)([O-])OC[C@H]3O[C@@H](N4C=NC5=C4N=CN=C5N)[C@H](O)[C@@H]3O)[C@@H](O)[C@H]2O)=C1
Status: approved, chemically balanced.

Enzymes curated in Swiss-Prot (1 proteins, 1 organisms):
- Escherichia coli (strain K12): fabI, Enoyl-[acyl-carrier-protein] reductase [NADH] FabI (P0AEK4; physiological direction left-to-right; experimental; PMID:8910376)

Literature: PMID:8910376

These participants make up RHEA:54936: (2E)-decenoyl-[ACP] + NADH + H(+) = decanoyl-[ACP] + NAD(+)
